Organism: Homo sapiens
Source: PhosphoSitePlus disease-associated sites

Proteins with decreased modification (1):
- CAPN3 (calpain 3): S629-p decreased; PMID 25252031

Disease: LGMD2A
